CLEC1A
Organism: Homo sapiens
Protein name: C-type lectin domain family 1 member A

Ligands in cell-cell communication lists:
1. TRIM21 (E3 ubiquitin-protein ligase TRIM21): listed by ConnectomeDB2025; PMID 36399563